Reaction: NADP+ + 17alpha,21-Dihydroxy-5beta-pregnane-3,11,20-trione <-> H+ + NADPH + Cortisone (SABIO-RK)

Rattus norvegicus: Delta4-3-oxosteroid 5beta-reductase (EC 1.3.1.3).
  - NADPH + Cortisone + H+ => 17alpha,21-Dihydroxy-5beta-pregnane-3,11,20-trione + NADP+; rate law Michaelis-Menten; pH 7.4, 25 °C; concentration(NADPH) 0.0001 M, concentration(Cortisone) 6e-06 to 2.5e-05 M, Km(Cortisone) 2.17e-05 M, kcat 0.0375 s^-1
  - H+ + Cortisone + NADPH => 17alpha,21-Dihydroxy-5beta-pregnane-3,11,20-trione + NADP+; rate law Michaelis-Menten; pH 7.4, 37 °C; Km(Cortisone) 1.5e-06 M, concentration(NADPH) 0.0001 M
Rattus norvegicus: Delta4-3-oxosteroid 5beta-reductase (EC 1.3.1.3), Akr1d1 (P31210). Source: The enzymatic reduction of delta 4-3-ketosteroids (PMID 13416214).
  - H+ + Cortisone + NADPH => 17alpha,21-Dihydroxy-5beta-pregnane-3,11,20-trione + NADP+; tissue liver; rate law Michaelis-Menten; pH 5.6, 37 °C; concentration(NADPH) 0.0002 M, concentration(Cortisone) 1.5e-05 to 0.0001 M, Km(Cortisone) 3.4e-05 M
  - Cortisone + H+ + NADPH => NADP+ + 17alpha,21-Dihydroxy-5beta-pregnane-3,11,20-trione; tissue liver; rate law Michaelis-Menten; pH 5.6, 37 °C; Km(NADPH) 1.4e-05 M, concentration(Cortisone) 0.00014 M, concentration(NADPH) 1e-05 to 9e-05 M
  - H+ + NADPH + Cortisone => 17alpha,21-Dihydroxy-5beta-pregnane-3,11,20-trione + NADP+; tissue liver; activated by Reduced glutathione; inhibited by p-Chloromercuribenzenesulfonate; concentration(Glutathione) 0.01 M, IC50(p-Chloromercuribenzenesulfonate) 0.002 M